Pathway figure: Harnessing the cGAS-STING pathway to potentiate radiation therapy: current approaches and future directions
Paper: Harnessing the cGAS-STING pathway to potentiate radiation therapy: current approaches and future directions. Nicholas W. Colangelo, et al. Front Pharmacol. 2024;15:1383000. PMC11039815, F1
Automatic matches of the figure's words to Homo sapiens gene names (unchecked): CGAS, SLC19A1, ABCC1, TBK1, IRF3

Caption: Overview of cGAS-STING Signaling in the Tumor Microenvironment after Ionizing Radiation Exposure. Ionizing radiation (lightning bolt) results in cytoplasmic release of mitochondrial dsDNA immediately and nuclear dsDNA eventually through micronuclei formation during cell division. This cytosolic dsDNA may be degraded by TREX1, a cytoplasmic endonuclease. cGAS activation involves two molecules of dsDNA bind to a dimer of cGAS (2:2 binding), which allows cGAS to form cGAMP from AMP and GMP. cGAMP intracellularly can activate STING in the endoplasmic reticulum (ER), which can then recruit TBK1. This complex brings in and phosphorylates IRF3, which then homodimerizes and translocates to the nucleus, where it acts as a transcription factor for the production of type I interferons. STING can also act through the NF-κB pathway to lead to increased inflammatory cytokine production (e.g., TNF-α, IL-1, IL-6, IL-8). cGAMP may also exit the cell via connexins/gap junctions, membrane transporters (e.g., LRCC8, ABCC1), or extracellular vesicles. dsDNA may also be contained in extracellular vesicles. Extracellular cGAMP not contained in vesicles is exposed to possible degradation by ENNP1, an endonuclease. cGAMP may be taken up by cells in the microenvironment via connexins/gap junctions, membrane transporters (LRRC8, P2x7R, SCL46A, SCL19A1), or via uptake of extracellular vesicles. The cGAMP can activate STING in recipient cells, and dsDNA uptake can lead to STING activation through recipient cell cGAS activation. This results in the paracrine/autocrine production of type I interferons and inflammatory cytokines in the tumor microenvironment. While the irradiated cell in this schematic was set to be a tumor cell, other irradiated cells in the tumor microenvironment (e.g., immune and stromal cells) may undergo similar cGAS-STING pathway signaling. Created with BioRender.com.
